# Anatomical Therapeutic Chemical (ATC) Classification (part 13 of 15)
KEGG BRITE hierarchy br08303

## R RESPIRATORY SYSTEM
        D00686 Pirbuterol acetate (USAN)
        D01349 Pirbuterol hydrochloride (JAN/USAN)
      R03AC09 Tretoquinol [DG:DG01049]
        D08629 Tretoquinol (INN)
        D01978 Trimetoquinol hydrochloride
        D05037 Trimetoquinol hydrochloride hydrate (JP19)
      R03AC10 Carbuterol
        D03402 Carbuterol hydrochloride (USAN)
      R03AC11 Tulobuterol [DG:DG01050]
        D02151 Tulobuterol (JP19/INN)
        D01362 Tulobuterol hydrochloride (JP19)
      R03AC12 Salmeterol [DG:DG01051]
        D05792 Salmeterol (USAN/INN)
        D00687 Salmeterol xinafoate (JAN/USP)
      R03AC13 Formoterol [DG:DG01052]
        D07990 Formoterol (INN)
        D01373 Formoterol fumarate (USP)
        D05277 Formoterol fumarate hydrate (JP19)
      R03AC14 Clenbuterol [DG:DG01053]
        D07713 Clenbuterol (INN)
        D01360 Clenbuterol hydrochloride (JAN/USP)
      R03AC15 Reproterol [DG:DG01054]
        D08474 Reproterol (INN)
        D05718 Reproterol hydrochloride (USAN)
      R03AC16 Procaterol [DG:DG01055]
        D08424 Procaterol (INN)
        D02404 Procaterol hydrochloride (USAN)
        D05366 Procaterol hydrochloride hydrate (JP19)
      R03AC17 Bitolterol [DG:DG01056]
        D07534 Bitolterol (INN)
        D00684 Bitolterol mesylate (USAN)
      R03AC18 Indacaterol [DG:DG01057]
        D09318 Indacaterol (USAN/INN)
        D09319 Indacaterol maleate (JAN/USAN)
        D11009 Indacaterol acetate (JAN)
      R03AC19 Olodaterol [DG:DG01058]
        D10145 Olodaterol (USAN/INN)
        D10020 Olodaterol hydrochloride (JAN/USAN)
    R03AH Combinations of adrenergics
    R03AK Adrenergics in combination with corticosteroids or other drugs, excl. anticholinergics
      R03AK01 Epinephrine and other drugs for obstructive airway diseases
      R03AK02 Isoprenaline and other drugs for obstructive airway diseases
        D04343 dl-Isoprenaline hydrochloride and pronase
      R03AK04 Salbutamol and sodium cromoglicate
      R03AK05 Reproterol and sodium cromoglicate
      R03AK06 Salmeterol and fluticasone
        D08699 Salmeterol xinafoate and fluticasone propionate
      R03AK07 Formoterol and budesonide
        D09595 Budesonide and formoterol fumarate dihydrate
      R03AK08 Formoterol and beclometasone
      R03AK09 Formoterol and mometasone
        D10295 Mometasone furoate and formoterol fumarate
      R03AK10 Vilanterol and fluticasone furoate
        D10501 Fluticasone furoate and vilanterol trifenatate
      R03AK11 Formoterol and fluticasone
        D10506 Fluticasone propionate and formoterol fumarate hydrate
      R03AK12 Salmeterol and budesonide
      R03AK13 Salbutamol and beclometasone
      R03AK14 Indacaterol and mometasone
        D11862 Indacaterol and mometasone furoate
      R03AK15 Salbutamol and budesonide
        D12757 Albuterol and budesonide
    R03AL Adrenergics in combination with anticholinergics incl. triple combinations with corticosteroids
      R03AL01 Fenoterol and ipratropium bromide
      R03AL02 Salbutamol and ipratropium bromide
        D10256 Albuterol sulfate and ipratropium bromide
      R03AL03 Vilanterol and umeclidinium bromide
        D10533 Umeclidinium bromide and vilanterol
      R03AL04 Indacaterol and glycopyrronium bromide
        D10505 Glycopyrronium bromide and indacaterol maleate
      R03AL05 Formoterol and aclidinium bromide
        D11857 Aclidinium bromide and formoterol fumarate
      R03AL06 Olodaterol and tiotropium bromide
        D10744 Tiotropium and olodaterol
      R03AL07 Formoterol and glycopyrronium bromide
        D11036 Glycopyrrolate and formoterol
      R03AL08 Vilanterol, umeclidinium bromide and fluticasone furoate
        D11035 Fluticasone furoate, umeclidinium bromide and vilanterol
      R03AL09 Formoterol, glycopyrronium bromide and beclometasone
      R03AL10 Formoterol and tiotropium bromide
      R03AL11 Formoterol, glycopyrronium bromide and budesonide
        D11584 Budesonide, glycopyrronium bromide and formoterol fumarate
      R03AL12 Indacaterol, glycopyrronium bromide and mometasone
        D11861 Indacaterol acetate, glycopyrronium bromide and mometasone furoate
  R03B OTHER DRUGS FOR OBSTRUCTIVE AIRWAY DISEASES, INHALANTS
    R03BA Glucocorticoids
      R03BA01 Beclometasone [DG:DG00097]
        D07495 Beclometasone (INN)
        D00689 Beclomethasone dipropionate (USP)
        D11572 Beclomethasone dipropionate monohydrate
      R03BA02 Budesonide
        D00246 Budesonide (JP19/USP/INN)
      R03BA03 Flunisolide [DG:DG01040]
        C07005 Flunisolide
        D00324 Flunisolide (JAN/USP)
        D04214 Flunisolide acetate (USAN)
      R03BA04 Betamethasone [DG:DG00095]
        D00244 Betamethasone (JP19/USP/INN)
        D00972 Betamethasone sodium phosphate (JP19/USP)
        D01357 Betamethasone valerate (JP19/USP)
        D01402 Betamethasone acetate (JAN/USP)
        D01637 Betamethasone dipropionate (JP19/USP)
        D02032 Betamethasone butyrate propionate (JAN)
        D02286 Betamethasone benzoate (USP)
      R03BA05 Fluticasone [DG:DG00420]
        D07981 Fluticasone (INN)
        D01708 Fluticasone propionate (JAN/USP)
        D06315 Fluticasone furoate (JAN/USAN/INN)
      R03BA06 Triamcinolone [DG:DG00010]
        D00385 Triamcinolone (JP19/USP/INN)
        D00983 Triamcinolone acetonide (JP19/USP)
        D00984 Triamcinolone diacetate (JAN/USP)
        D00985 Triamcinolone hexacetonide (USP/INN)
        D06216 Triamcinolone acetonide sodium phosphate (USAN)
      R03BA07 Mometasone [DG:DG00419]
        D08227 Mometasone (INN)
        D00690 Mometasone furoate (JAN/USP)
        D03325 Mometasone furoate hydrate (JAN)
      R03BA08 Ciclesonide
        D01703 Ciclesonide (JAN/USAN/INN)
      R03BA09 Fluticasone furoate [DG:DG00420]
        D06315 Fluticasone furoate (JAN/USAN/INN)
    R03BB Anticholinergics
      R03BB01 Ipratropium bromide
        D02212 Ipratropium bromide (USP)
      R03BB02 Oxitropium bromide
        D01946 Oxitropium bromide (JAN/INN)
      R03BB03 Stramoni preparations
      R03BB04 Tiotropium bromide
        D01929 Tiotropium bromide hydrate (JAN)
      R03BB05 Aclidinium bromide
        D08837 Aclidinium bromide (JAN/USAN/INN)
      R03BB06 Glycopyrronium bromide
        D00540 Glycopyrrolate (USP)
      R03BB07 Umeclidinium bromide
        D10181 Umeclidinium bromide (JAN/USAN)
      R03BB08 Revefenacin
        D10978 Revefenacin (USAN/INN)
      R03BB54 Tiotropium bromide, combinations
        D10744 Tiotropium and olodaterol
    R03BC Antiallergic agents, excl. corticosteroids
      R03BC01 Cromoglicic acid [DG:DG00098]
        D07753 Cromoglicic acid (INN)
        D00526 Cromolyn sodium (USP)
        D02589 Cromoglicate lisetil (INN)
        D09790 Cromoglicate lisetil hydrochloride (JAN)
      R03BC03 Nedocromil [DG:DG01038]
        D05129 Nedocromil (USAN/INN)
        D00527 Nedocromil sodium (USAN)
        D05130 Nedocromil calcium (USAN)
    R03BX Other drugs for obstructive airway diseases, inhalants
      R03BX01 Fenspiride [DG:DG01059]
        D07949 Fenspiride (INN)
        D04163 Fenspiride hydrochloride (USAN)
      R03BX02 Ensifentrine
        D11743 Ensifentrine (USAN/INN)
  R03C ADRENERGICS FOR SYSTEMIC USE
    R03CA Alpha- and beta-adrenoreceptor agonists
      R03CA02 Ephedrine [DG:DG00227]
        D00124 Ephedrine (USP)
        D01386 Ephedrine hydrochloride (JP19/USP)
        D04018 Ephedrine sulfate (USP)
    R03CB Non-selective beta-adrenoreceptor agonists
      R03CB01 Isoprenaline [DG:DG00211]
        D08090 Isoprenaline (INN)
        D01390 Isoproterenol hydrochloride (USP)
        D02066 Isoproterenol sulfate (USP)
        D02150 l-Isoprenaline hydrochloride (JP19)
      R03CB02 Methoxyphenamine
        D01635 Methoxyphenamine hydrochloride (JAN)
      R03CB03 Orciprenaline [DG:DG01044]
        D08300 Orciprenaline (INN)
        D00685 Metaproterenol sulfate (USP)
        D04954 Metaproterenol polistirex (USAN)
      R03CB51 Isoprenaline, combinations
      R03CB53 Orciprenaline, combinations
    R03CC Selective beta-2-adrenoreceptor agonists
      R03CC02 Salbutamol [DG:DG01045]
        D02147 Albuterol (USP)
        D00683 Albuterol sulfate (USP)
      R03CC03 Terbutaline [DG:DG01046]
        D08570 Terbutaline (INN)
        D00688 Terbutaline sulfate (JP19/USP)
      R03CC04 Fenoterol [DG:DG00451]
        D04157 Fenoterol (USAN/INN)
        D01428 Fenoterol hydrobromide (JAN)
      R03CC05 Hexoprenaline [DG:DG01047]
        D08039 Hexoprenaline (INN)
        D02396 Hexoprenaline sulfate (USAN)
      R03CC06 Isoetarine
        D04625 Isoetharine (USP)
      R03CC07 Pirbuterol [DG:DG01048]
        D08387 Pirbuterol (INN)
        D00686 Pirbuterol acetate (USAN)
        D01349 Pirbuterol hydrochloride (JAN/USAN)
      R03CC08 Procaterol [DG:DG01055]
        D08424 Procaterol (INN)
        D02404 Procaterol hydrochloride (USAN)
        D05366 Procaterol hydrochloride hydrate (JP19)
      R03CC09 Tretoquinol [DG:DG01049]
        D08629 Tretoquinol (INN)
        D01978 Trimetoquinol hydrochloride
        D05037 Trimetoquinol hydrochloride hydrate (JP19)
      R03CC10 Carbuterol
        D03402 Carbuterol hydrochloride (USAN)
      R03CC11 Tulobuterol [DG:DG01050]
        D02151 Tulobuterol (JP19/INN)
        D01362 Tulobuterol hydrochloride (JP19)
      R03CC12 Bambuterol [DG:DG01060]
        D07377 Bambuterol (INN)
        D07489 Bambuterol hydrochloride
      R03CC13 Clenbuterol [DG:DG01053]
        D07713 Clenbuterol (INN)
        D01360 Clenbuterol hydrochloride (JAN/USP)
      R03CC14 Reproterol [DG:DG01054]
        D08474 Reproterol (INN)
        D05718 Reproterol hydrochloride (USAN)
      R03CC15 Formoterol [DG:DG01052]
        D07990 Formoterol (INN)
        D01373 Formoterol fumarate (USP)
        D05277 Formoterol fumarate hydrate (JP19)
      R03CC53 Terbutaline, combinations
      R03CC63 Clenbuterol and ambroxol
    R03CK Adrenergics and other drugs for obstructive airway diseases
  R03D OTHER SYSTEMIC DRUGS FOR OBSTRUCTIVE AIRWAY DISEASES
    R03DA Xanthines
      R03DA01 Diprophylline
        D00691 Dyphylline (USP)
      R03DA02 Choline theophyllinate
        D02017 Oxtriphylline (USP)
      R03DA03 Proxyphylline
        D01771 Proxyphylline (JAN/INN)
      R03DA04 Theophylline [DG:DG01061]
        D00371 Theophylline (JP19)
        D01712 Theophylline sodium acetate (JAN)
        D06103 Theophylline (USP)
        D06104 Theophylline sodium glycinate (USP)
      R03DA05 Aminophylline [DG:DG01062]
        D00227 Aminophylline (USP/INN)
        D05429 Aminophylline hydrate (JP19)
        D11630 Aminophylline dihydrate
      R03DA06 Etamiphylline [DG:DG01063]
        D07378 Etamiphylline (INN)
        D07923 Etamiphylline hydrochloride
      R03DA07 Theobromine
        C07480 Theobromine
      R03DA08 Bamifylline [DG:DG01064]
        D07491 Bamifylline (INN)
        D03051 Bamifylline hydrochloride (USAN)
      R03DA09 Acefylline piperazine
        D07062 Acefylline piperazine (INN)
      R03DA10 Bufylline
        D02884 Ambuphylline (USAN)
      R03DA11 Doxofylline
        D03898 Doxofylline (USAN/INN)
      R03DA12 Mepyramine theophyllinacetate
        D08184 Mepyramine theophyllineacetate
      R03DA20 Combinations of xanthines
      R03DA51 Diprophylline, combinations
        D04296 Diprophylline, methoxyphenamine hydrochloride, noscapine and chlorpheniramine maleate
        D04299 Diprophylline, ephedrine hydrochloride, papaverine hydrochloride, noscapine and diphenhydramine hydrochloride
        D04342 dl-Methylephedrine hydrochloride and diprophylline
      R03DA54 Theophylline, combinations excl. psycholeptics
        D10297 Theophylline and dextrose
      R03DA55 Aminophylline, combinations
      R03DA57 Theobromine, combinations
      R03DA74 Theophylline, combinations with psycholeptics
    R03DB Xanthines and adrenergics
      R03DB01 Diprophylline and adrenergics
      R03DB02 Choline theophyllinate and adrenergics
      R03DB03 Proxyphylline and adrenergics
        D04307 Proxyphylline, ephedrine hydrochloride and phenobarbital
      R03DB04 Theophylline and adrenergics
      R03DB05 Aminophylline and adrenergics
      R03DB06 Etamiphylline and adrenergics
    R03DC Leukotriene receptor antagonists
      R03DC01 Zafirlukast
        D00411 Zafirlukast (JAN/USAN/INN)
      R03DC02 Pranlukast [DG:DG01065]
        D08408 Pranlukast (INN)
        D02732 Pranlukast hydrate (JP19)
      R03DC03 Montelukast [DG:DG01066]
        D08229 Montelukast (INN)
        D00529 Montelukast sodium (JP19/USP)
      R03DC04 Ibudilast
        D01385 Ibudilast (JP19/INN)
      R03DC53 Montelukast, combinations
    R03DX Other systemic drugs for obstructive airway diseases
      R03DX01 Amlexanox
        D01828 Amlexanox (JAN/USAN/INN)
      R03DX02 Eprozinol
        D07379 Eprozinol (INN)
      R03DX03 Fenspiride [DG:DG01059]
        D07949 Fenspiride (INN)
        D04163 Fenspiride hydrochloride (USAN)
      R03DX05 Omalizumab
        D05251 Omalizumab (USAN/INN)
      R03DX06 Seratrodast
        D01123 Seratrodast (JAN/USAN/INN)
      R03DX07 Roflumilast
        D05744 Roflumilast (JAN/USAN/INN)
      R03DX08 Reslizumab
        D08985 Reslizumab (USAN)
      R03DX09 Mepolizumab
        D04923 Mepolizumab (USAN/INN)
      R03DX10 Benralizumab
        D09874 Benralizumab (USAN/INN)
      R03DX11 Tezepelumab
        D11771 Tezepelumab (USAN/INN)
      R03DX12 Depemokimab
        D12169 Depemokimab (USAN)
R05 COUGH AND COLD PREPARATIONS
  R05C EXPECTORANTS, EXCL. COMBINATIONS WITH COUGH SUPPRESSANTS
    R05CA Expectorants
      R05CA01 Tyloxapol
        D03261 Tyloxapol (JAN/USP/INN)
      R05CA02 Potassium iodide
        D01016 Potassium iodide (JP19/USP)
      R05CA03 Guaifenesin
        D00337 Guaifenesin (JP19/USP/INN)
      R05CA04 Ipecacuanha
        D03868 Ipecac (JP19/USP)
      R05CA05 Althaeae radix
        D12019 Marsh mallow
      R05CA06 Senega [DG:DG01067]
        D06747 Senega (JP19)
        D04326 Senega syrup (JP19)
      R05CA07 Antimony pentasulfide
      R05CA08 Creosote
        D03318 Wood creosote (JP19)
      R05CA09 Guaiacolsulfonate [DG:DG01068]
        D01610 Potassium guaiacolsulfonate (JP19)
        D05580 Potassium guaiacolsulfonate (USP)
      R05CA10 Combinations
      R05CA11 Levoverbenone
      R05CA12 Hederae helicis folium
      R05CA13 Cineole
        D04115 Eucalyptol (USP)
    R05CB Mucolytics
      R05CB01 Acetylcysteine [DG:DG01069]
        D00221 Acetylcysteine (JP19/USP/INN)
        D07554 Acetylcysteine sodium salt
      R05CB02 Bromhexine [DG:DG01070]
        D07542 Bromhexine (INN)
        D01778 Bromhexine hydrochloride (JP19/USAN)
      R05CB03 Carbocisteine [DG:DG01071]
        D06393 Carbocysteine (USAN)
        D00175 L-Carbocisteine (JP19)
        D07618 Carbocisteine sodium salt
      R05CB04 Eprazinone [DG:DG01072]
        D07902 Eprazinone (INN)
        D01106 Eprazinone hydrochloride (JAN)
      R05CB05 Mesna
        D01459 Mesna (JAN/USP/INN)
      R05CB06 Ambroxol [DG:DG01073]
        D07442 Ambroxol (INN)
        D01479 Ambroxol hydrochloride (JAN)
      R05CB07 Sobrerol
        D08520 Sobrerol
      R05CB08 Domiodol
        D03888 Domiodol (USAN)
      R05CB09 Letosteine
        D07380 Letosteine (INN)
      R05CB10 Combinations
      R05CB11 Stepronin
        D07381 Stepronin (INN)
      R05CB13 Dornase alfa (desoxyribonuclease)
        D03896 Dornase alfa (USAN/INN)
      R05CB14 Neltenexine
        D07382 Neltenexine (INN)
      R05CB15 Erdosteine
        D07383 Erdosteine (INN)
      R05CB16 Mannitol
        D00062 Mannitol (USP)
  R05D COUGH SUPPRESSANTS, EXCL. COMBINATIONS WITH EXPECTORANTS
    R05DA Opium alkaloids and derivatives
      R05DA01 Ethylmorphine [DG:DG01074]
        D07929 Ethylmorphine (BAN)
        D02205 Ethylmorphine hydrochloride hydrate (JP19)
      R05DA03 Hydrocodone [DG:DG01075]
        D08045 Hydrocodone (INN)
        D03725 Hydrocodone bitartrate (USP)
        D04461 Hydrocodone polistirex (USAN)
        D08046 Hydrocodone hydrochloride
      R05DA04 Codeine [DG:DG01076]
        C06174 Codeine
        D00195 Codeine (USP)
        D02101 Codeine phosphate (USP)
        D03579 Codeine polistirex (USAN)
        D03580 Codeine sulfate (USP)
        D07740 Codeine hydrochloride
      R05DA05 Opium alkaloids with morphine
      R05DA06 Normethadone
        D07384 Normethadone (INN)
      R05DA07 Noscapine [DG:DG01077]
        D01036 Noscapine (JP19/USP/INN)
        D02172 Noscapine hydrochloride hydrate (JP19)
      R05DA08 Pholcodine
        D07385 Pholcodine (INN)
      R05DA09 Dextromethorphan [DG:DG01078]
        D03742 Dextromethorphan (USP)
        D00848 Dextromethorphan hydrobromide (USP)
        D03744 Dextromethorphan polistirex (USAN)
      R05DA10 Thebacon [DG:DG01079]
        D07386 Thebacon (INN)
        D08579 Thebacon hydrochloride
      R05DA11 Dimemorfan [DG:DG01080]
        D07848 Dimemorfan (INN)
        D01506 Dimemorfan phosphate (JP19)
      R05DA12 Acetyldihydrocodeine
        D07557 O-Acetyldihydrocodeine hydrochloride
      R05DA20 Combinations
        D11088 Chlorpheniramine maleate, hydrocodone bitartrate and pseudoephedrine
        D12312 Codeine phosphate and chlorpheniramine maleate
    R05DB Other cough suppressants
      R05DB01 Benzonatate
        D00242 Benzonatate (USP/INN)
      R05DB02 Benproperine [DG:DG01081]
        D07512 Benproperine (INN)
        D01427 Benproperine phosphate (JAN)
      R05DB03 Clobutinol [DG:DG01082]
        D07716 Clobutinol (INN)
        D01608 Clobutinol Hydrochloride (JAN)
      R05DB04 Isoaminile [DG:DG01083]
        D08088 Isoaminile (INN)
        D01490 Isoaminile citrate (JAN)
      R05DB05 Pentoxyverine [DG:DG01084]
        D08334 Pentoxyverine (INN)
        D01260 Pentoxyverine citrate (JP19)
        D08335 Pentoxyverine hydrochloride
      R05DB07 Oxolamine [DG:DG01085]
        D07387 Oxolamine (INN)
        D08316 Oxolamine citrate
        D08317 Oxolamine phosphate
      R05DB09 Oxeladin [DG:DG01086]
        D08310 Oxeladin (INN)
        D01576 Oxeladin citrate (JAN)
        D09818 Oxeladin tannate (JAN)
      R05DB10 Clofedanol [DG:DG01087]
        D07721 Clofedanol (INN)
        D01389 Chlophedianol hydrochloride (USAN)
      R05DB11 Pipazetate
        D05484 Pipazethate (USAN)
      R05DB12 Bibenzonium bromide
        D07388 Bibenzonium bromide (INN)
      R05DB13 Butamirate [DG:DG01088]
        D07594 Butamirate (INN)
        D03184 Butamirate citrate (USAN)
      R05DB14 Fedrilate
        D07389 Fedrilate (INN)
      R05DB15 Zipeprol
        D07390 Zipeprol (INN)
      R05DB16 Dibunate [DG:DG01089]
        D01700 Dibunate sodium (JAN)
        D04089 Ethyl dibunate (USAN/INN)
      R05DB17 Droxypropine
        D07391 Droxypropine (INN)
      R05DB18 Prenoxdiazine [DG:DG01090]
        D07392 Prenoxdiazine (INN)
        D08417 Prenoxdiazine hydrochloride
      R05DB19 Dropropizine
        D07393 Dropropizine (INN/BAN)
      R05DB20 Combinations
      R05DB21 Cloperastine [DG:DG01091]
        D03557 Cloperastine (INN)
        D01569 Cloperastine fendizoate (JP19)
        D01609 Cloperastine Hydrochloride (JP19)
      R05DB22 Meprotixol
        D07394 Meprotixol (INN)
      R05DB23 Piperidione
      R05DB24 Tipepidine [DG:DG01092]
        D08604 Tipepidine (INN)
        D01495 Tipepidine hibenzate (JP19)
        D02023 Tipepidine citrate (JAN)
      R05DB25 Morclofone
        D07395 Morclofone (INN)
      R05DB26 Nepinalone
        D07396 Nepinalone (INN)
      R05DB27 Levodropropizine
        D08119 Levodropropizine (INN)
      R05DB28 Dimethoxanate [DG:DG01093]
        D07397 Dimethoxanate (INN)
        D07850 Dimethoxanate hydrochloride
      R05DB29 Gefapixant [DG:DG03083]
        D11349 Gefapixant (USAN/INN)
        D11693 Gefapixant citrate (JAN/USAN)
  R05F COUGH SUPPRESSANTS AND EXPECTORANTS, COMBINATIONS
    R05FA Opium derivatives and expectorants
      R05FA01 Opium derivatives and mucolytics
        D04336 Cherry bark extract and codeine phosphate hydrate
      R05FA02 Opium derivatives and expectorants
        D02263 Codein phosphate and guaifenesin
        D04340 Dextromethorphan hydrobromide and potassium cresolsulfonate
        D11087 Hydrocodone and guaifenesin
    R05FB Other cough suppressants and expectorants
      R05FB01 Cough suppressants and mucolytics
      R05FB02 Cough suppressants and expectorants
        D04329 Foeniculated ammonia spirit (JP19)
  R05X OTHER COLD PREPARATIONS
R06 ANTIHISTAMINES FOR SYSTEMIC USE
  R06A ANTIHISTAMINES FOR SYSTEMIC USE
    R06AA Aminoalkyl ethers
      R06AA01 Bromazine
        D03166 Bromodiphenhydramine hydrochloride (USP)
      R06AA02 Diphenhydramine [DG:DG00390]
        D00300 Diphenhydramine (JP19/INN)
        D00669 Diphenhydramine hydrochloride (JP19/USP)
        D02419 Diphenhydramine salicylate (JAN)
        D03285 Diphenhydramine tannate (JP19)
        D03360 Diphenhydramine laurylsulfate (JAN)
        D03854 Diphenhydramine citrate (USP)
      R06AA04 Clemastine [DG:DG00387]
        D03535 Clemastine (USAN)
        D00666 Clemastine fumarate (JP19/USP)
      R06AA06 Chlorphenoxamine [DG:DG00391]
        D07198 Chlorphenoxamine (INN)
        D07684 Chlorphenoxamine hydrochloride
      R06AA07 Diphenylpyraline [DG:DG01094]
        D07862 Diphenylpyraline (INN)
        D01172 Diphenylpyraline hydrochloride (JAN)
        D01627 Diphenylpyraline teoclate (JAN)
      R06AA08 Carbinoxamine [DG:DG01095]
        D07617 Carbinoxamine (INN)
        D01336 Carbinoxamine maleate (JAN/USP)
        D09808 Carbinoxamine diphenyldisulfonate (JAN)
      R06AA09 Doxylamine [DG:DG01096]
        D07878 Doxylamine (INN)
        D02327 Doxylamine succinate (USP)
      R06AA10 Trimethobenzamide [DG:DG01671]
        D08643 Trimethobenzamide (INN)
        D02733 Trimethobenzamide hydrochloride (USP)
      R06AA11 Dimenhydrinate
        D00520 Dimenhydrinate (JP19/USP/INN)
      R06AA52 Diphenhydramine, combinations
      R06AA54 Clemastine, combinations
      R06AA56 Chlorphenoxamine, combinations
      R06AA57 Diphenylpyraline, combinations
      R06AA59 Doxylamine, combinations
        D10357 Doxylamine succinate and pyridoxine hydrochloride
      R06AA61 Dimenhydrinate, combinations
    R06AB Substituted alkylamines
      R06AB01 Brompheniramine [DG:DG01097]
        D07543 Brompheniramine (INN)
        D00663 Brompheniramine maleate (USP)
      R06AB02 Dexchlorpheniramine [DG:DG01098]
        D07803 Dexchlorpheniramine (INN)
        D00668 Dexchlorpheniramine maleate (USP)
      R06AB03 Dimetindene [DG:DG00386]
        D07853 Dimetindene (INN)
        D01343 Dimethindene maleate (USAN)
      R06AB04 Chlorphenamine [DG:DG01099]
        D07398 Chlorphenamine (INN)
        D00665 Chlorpheniramine maleate (JP19/USP)
        D03475 Chlorpheniramine polistirex (USAN)
      R06AB05 Pheniramine [DG:DG01100]
        D08355 Pheniramine (INN)
        D01174 Pheniramine maleate (JAN/USP)
      R06AB06 Dexbrompheniramine
        D03704 Dexbrompheniramine maleate (USP)
      R06AB07 Talastine
        D07399 Talastine (INN)
      R06AB51 Brompheniramine, combinations
      R06AB52 Dexchlorpheniramine, combinations
      R06AB54 Chlorphenamine, combinations
        D04044 Chlorpheniramine maleate, acetaminophen, salicylamide and anhydrous caffeine
        D04313 Dihydrocodeine phosphate, dl-methylephedrine hydrochloride and Chlorpheniramine maleate
        D04323 dl-Methylephedrine hydrochloride, noscapine and chlorpheniramine maleate
        D04447 Betamethasone and d-chlorpheniramine maleate
        D12313 Chlorpheniramine polistirex and codeine polistirex
      R06AB56 Dexbrompheniramine, combinations
    R06AC Substituted ethylene diamines
      R06AC01 Mepyramine [DG:DG00382]
        D08183 Mepyramine (INN)
        D05660 Pyrilamine maleate (USP)
        D08184 Mepyramine theophyllineacetate
      R06AC02 Histapyrrodine
        D07400 Histapyrrodine (INN)
      R06AC03 Chloropyramine [DG:DG00384]
        D07195 Chloropyramine (INN)
        D07679 Chloropyramine hydrochloride
      R06AC04 Tripelennamine [DG:DG00383]
        D08645 Tripelennamine (INN)
        D02091 Tripelennamine hydrochloride (USP)
        D06246 Tripelennamine citrate
      R06AC05 Methapyrilene
        C11114 Methapyrilene
      R06AC06 Thonzylamine [DG:DG00381]
        D08587 Thonzylamine (INN)
        D01801 Thonzylamine hydrochloride (JAN/USAN)
      R06AC52 Histapyrrodine, combinations
      R06AC53 Chloropyramine, combinations
    R06AD Phenothiazine derivatives
      R06AD01 Alimemazine [DG:DG01101]
        D07125 Alimemazine (INN)
        D02245 Trimeprazine tartrate (USP)
      R06AD02 Promethazine [DG:DG00385]
        D00494 Promethazine (JAN/INN)
        D00480 Promethazine hydrochloride (JP19/USP)
        D01242 Promethazine teoclate (JAN/INN)
        D03290 Promethazine methylenedisalicylate (JAN)
        D08432 Promethazine maleate
        D08768 Promethazine hibenzate
      R06AD03 Thiethylperazine [DG:DG01102]
        D02354 Thiethylperazine (USAN/INN)
        D01130 Thiethylperazine maleate (JAN/USP)
        D02610 Thiethylperazine malate (JAN)
      R06AD04 Methdilazine [DG:DG01103]
        D04979 Methdilazine (INN)
        D04980 Methdilazine hydrochloride (USP)
      R06AD05 Hydroxyethylpromethazine
      R06AD06 Thiazinam
        D06107 Thiazinamium chloride (USAN)
      R06AD07 Mequitazine
        D01324 Mequitazine (JP19/INN)
      R06AD08 Oxomemazine
        D07401 Oxomemazine (INN)
      R06AD09 Isothipendyl [DG:DG00389]
        D08091 Isothipendyl (INN)
        D01143 Isothipendyl hydrochloride (JAN)
      R06AD52 Promethazine, combinations
        D04046 Salicylamide, acetaminophen, anhydrous caffeine and promethazine methylenedisalicylate
      R06AD55 Hydroxyethylpromethazine, combinations
    R06AE Piperazine derivatives
      R06AE01 Buclizine [DG:DG01104]
        D07547 Buclizine (INN)
        D02089 Buclizine hydrochloride (USAN)
      R06AE03 Cyclizine [DG:DG01105]
        D03621 Cyclizine (INN)
        D02090 Cyclizine lactate (BAN)
        D03622 Cyclizine hydrochloride (USP)
      R06AE04 Chlorcyclizine
      R06AE05 Meclozine [DG:DG01106]
        D08163 Meclozine (BAN)
        D01317 Meclizine hydrochloride (JAN/USP)
      R06AE06 Oxatomide
        D01773 Oxatomide (JAN/USAN/INN)
      R06AE07 Cetirizine [DG:DG01107]
        D07662 Cetirizine (INN)
        D00664 Cetirizine hydrochloride (JP19/USP)
      R06AE09 Levocetirizine [DG:DG01108]
        D07402 Levocetirizine (USAN/INN)
        D08118 Levocetirizine dihydrochloride (USP)
      R06AE51 Buclizine, combinations
      R06AE53 Cyclizine, combinations
      R06AE55 Meclozine, combinations
    R06AK Combinations of antihistamines
    R06AX Other antihistamines for systemic use
      R06AX01 Bamipine [DG:DG00388]
        D07197 Bamipine (INN)
        D07492 Bamipine dihydrochloride
        D07493 Bamipine lactate
      R06AX02 Cyproheptadine [DG:DG01109]
        D07765 Cyproheptadine (INN)
        D02234 Cyproheptadine hydrochloride (JP19/USP)
      R06AX03 Thenalidine
        D07194 Thenalidine (INN)
      R06AX04 Phenindamine [DG:DG01110]
        D08353 Phenindamine (INN)
        D02148 Phenindamine tartrate (USAN)
      R06AX05 Antazoline [DG:DG01037]
        D07458 Antazoline (INN)
        D02950 Antazoline phosphate (USP)
        D07459 Antazoline hydrochloride
      R06AX07 Triprolidine [DG:DG01111]
        D08648 Triprolidine (INN)
        D01782 Triprolidine hydrochloride (USP)
      R06AX08 Pyrrobutamine
        D07403 Pyrrobutamine (BAN)
      R06AX09 Azatadine [DG:DG01112]
        D07482 Azatadine (INN)
        D00662 Azatadine maleate (USP)
      R06AX11 Astemizole
        D00234 Astemizole (JAN/USP/INN)
      R06AX12 Terfenadine
        D00521 Terfenadine (JAN/USAN/INN)
      R06AX13 Loratadine
        D00364 Loratadine (JAN/USP/INN)
      R06AX15 Mebhydrolin [DG:DG01113]
        D08161 Mebhydrolin (INN)
        D01786 Mebhydrolin napadisilate (JAN)
      R06AX16 Deptropine [DG:DG01114]
        D07404 Deptropine (INN)
        D07790 Deptropine citrate
      R06AX17 Ketotifen [DG:DG01115]
        D08105 Ketotifen (INN)
        D01332 Ketotifen fumarate (JP19/USAN)
      R06AX18 Acrivastine
        D02760 Acrivastine (USAN/INN)
      R06AX19 Azelastine [DG:DG01036]
        D07483 Azelastine (INN)
        D00659 Azelastine hydrochloride (JP19/USP)
      R06AX21 Tritoqualine
        D07405 Tritoqualine (INN)
      R06AX22 Ebastine
        D01478 Ebastine (JP19/USAN/INN)
      R06AX23 Pimethixene
        D07406 Pimethixene (INN)
      R06AX24 Epinastine [DG:DG01116]
        D07900 Epinastine (INN)
        D01713 Epinastine hydrochloride (JAN)
      R06AX25 Mizolastine
        D01117 Mizolastine (JAN/INN)
      R06AX26 Fexofenadine [DG:DG01117]
        D07958 Fexofenadine (INN)
        D00671 Fexofenadine hydrochloride (JP19/USP)
      R06AX27 Desloratadine
        D03693 Desloratadine (JAN/USP/INN)
      R06AX28 Rupatadine [DG:DG01118]
        D07407 Rupatadine (USAN/INN)
        D08497 Rupatadine fumarate (JAN/USAN)
      R06AX29 Bilastine
        D09570 Bilastine (JAN/INN)
      R06AX31 Quifenadine
        D10230 Quifenadine (INN)
      R06AX32 Sequifenadine
        D10510 Sequifenadine
      R06AX53 Thenalidine, combinations
      R06AX58 Pyrrobutamine, combinations
R07 OTHER RESPIRATORY SYSTEM PRODUCTS
  R07A OTHER RESPIRATORY SYSTEM PRODUCTS
    R07AA Lung surfactants
      R07AA01 Colfosceril palmitate
        D03585 Colfosceril palmitate (USAN/INN)
      R07AA02 Natural phospholipids
      R07AA30 Combinations
    R07AB Respiratory stimulants
      R07AB01 Doxapram [DG:DG01119]
        D07873 Doxapram (INN)
        D01872 Doxapram hydrochloride (USP)
      R07AB02 Nikethamide
        D07408 Nikethamide (INN)
      R07AB03 Pentetrazol
        D07409 Pentetrazol (INN)
      R07AB04 Etamivan
        D04080 Ethamivan (USAN/INN)
      R07AB05 Bemegride
        D01957 Bemegride (JAN/INN)
      R07AB06 Prethcamide
      R07AB07 Almitrine [DG:DG01120]
        D07126 Almitrine (INN)
        D02822 Almitrine mesylate (USAN)
      R07AB08 Dimefline [DG:DG01121]
        D07847 Dimefline (INN)
        D01288 Dimefline hydrochloride (JAN/USAN)
      R07AB09 Mepixanox
        D07410 Mepixanox (INN)
      R07AB52 Nikethamide, combinations
      R07AB53 Pentetrazol, combinations
    R07AX Other respiratory system products
      R07AX01 Nitric oxide
        D00074 Nitric oxide (JAN/USAN)
      R07AX02 Ivacaftor
        D09916 Ivacaftor (USAN/INN)
      R07AX30 Ivacaftor and lumacaftor
        D10685 Lumacaftor and ivacaftor
      R07AX31 Ivacaftor and tezacaftor
        D11042 Tezacaftor and ivacaftor
      R07AX32 Ivacaftor, tezacaftor and elexacaftor
        D11700 Elexacaftor, ivacaftor and tezacaftor
      R07AX33 Deutivacaftor, tezacaftor and vanzacaftor
        D13024 Vanzacaftor, tezacaftor and deutivacaftor

## S SENSORY ORGANS
S01 OPHTHALMOLOGICALS
  S01A ANTIINFECTIVES
    S01AA Antibiotics
      S01AA01 Chloramphenicol [DG:DG00399]
        D00104 Chloramphenicol (JP19/USP/INN)
        D01072 Chloramphenicol palmitate (JP19/USP)
        D02185 Chloramphenicol sodium succinate (JP19/USP)
        D07674 Chloramphenicol stearate
        D07675 Chloramphenicol succinate
        D03461 Chloramphenicol pantothenate complex (USAN/INN)
      S01AA02 Chlortetracycline [DG:DG00007]
        D07689 Chlortetracycline (INN)
        D02255 Chlortetracycline hydrochloride (JAN/USP)
        D03477 Chlortetracycline bisulfate (USP)
      S01AA03 Neomycin [DG:DG00003]
        D08260 Neomycin (INN)
        D01618 Neomycin sulfate (USP)
        D05141 Neomycin palmitate (USAN)
        D05142 Neomycin undecylenate (USAN)
      S01AA04 Oxytetracycline [DG:DG00397]
        C06624 Oxytetracycline
        D00205 Oxytetracycline (JAN/USP/INN)
        D01596 Oxytetracycline hydrochloride (JP19/USP)
        D05322 Oxytetracycline calcium (USP)
      S01AA05 Tyrothricin
        D06262 Tyrothricin (USP/INN)
      S01AA07 Framycetin [DG:DG01446]
        D05140 Framycetin (INN)
        D07994 Framycetin sulfate
      S01AA09 Tetracycline [DG:DG00005]
        D00201 Tetracycline (JAN/USP/INN)
        D02122 Tetracycline hydrochloride (JP19/USP)
        D06098 Tetracycline metaphosphate (JAN)
      S01AA10 Natamycin
        D00884 Natamycin (USP/INN)
      S01AA11 Gentamicin [DG:DG00401]
        D08013 Gentamicin (BAN)
        D01063 Gentamicin sulfate (JP19/USP)
      S01AA12 Tobramycin [DG:DG00608]
        D00063 Tobramycin (JP19/USP)
        D02542 Tobramycin sulfate (USP)
      S01AA13 Fusidic acid [DG:DG00398]
        D04281 Fusidic acid (USAN/INN)
        D00213 Fusidate sodium (USAN)
        D08000 Diethanolamine fusidate
        D08003 Fusidic acid hemihydrate
      S01AA14 Benzylpenicillin [DG:DG00534]
        D02336 Benzylpenicillin (INN)
        D01053 Penicillin G potassium (USP)
        D02157 Penicillin G benzathine (USP)
        D02461 Penicillin G procaine (USP)
        D05408 Penicillin G sodium (USP)
        D07712 Clemizole penicillin (INN)
      S01AA15 Dihydrostreptomycin [DG:DG01122]
        D07840 Dihydrostreptomycin (INN)
        D02512 Dihydrostreptomycin sulfate (USP)
      S01AA16 Rifamycin [DG:DG00640]
        D02549 Rifamycin (USAN/INN)
        D08480 Rifamycin sodium (USAN)
      S01AA17 Erythromycin [DG:DG00436]
        D00140 Erythromycin (JP19/USP/INN)
        D00851 Erythromycin estolate (USP)
        D01361 Erythromycin ethylsuccinate (JP19/USP)
        D02009 Erythromycin lactobionate (JP19/USP)
        D02184 Erythromycin stearate (JP19/USP)
        D02523 Erythromycin acistrate (USAN)
        D02524 Erythromycin gluceptate (USP)
        D02525 Erythromycin propionate (USAN)
        D04054 Erythromycin salnacedin (USAN)
        D07909 Erythromycin thiocyanate
        D07910 Erythromycin stinoprate (INN)
        D03098 Berythromycin (USAN/INN)
      S01AA18 Polymyxin B [DG:DG00083]
        D08401 Polymyxin B (INN)
        D01066 Polymyxin B sulfate (USP/INN)
      S01AA19 Ampicillin [DG:DG00517]
        D00204 Ampicillin (USP/INN)
        D01251 Ampicillin hydrate (JP19)
        D02119 Ampicillin sodium (JP19/USP)
        D07570 Ampicillin benzathine
      S01AA20 Antibiotics in combination with other drugs
      S01AA21 Amikacin [DG:DG00403]
        D02543 Amikacin (USP/INN)
        D00865 Amikacin sulfate (JP19/USP)
      S01AA22 Micronomicin [DG:DG01123]
        D08219 Micronomicin (DCF)
        D01821 Micronomicin sulfate (JP19)
      S01AA23 Netilmicin [DG:DG00609]
        D08268 Netilmicin (INN)
        D00867 Netilmicin sulfate (JAN/USP)
      S01AA24 Kanamycin [DG:DG00085]
        C00304 Kanamycin
        D00866 Kanamycin sulfate (USP)
        D03262 Kanamycin sulfate (JP19)
      S01AA25 Azidamfenicol
        D07411 Azidamfenicol (INN/BAN/DCF)
      S01AA26 Azithromycin [DG:DG00606]
        D07486 Azithromycin (INN)
        D02134 Azithromycin hydrate (JP19)
        D06390 Azithromycin (USP)
      S01AA27 Cefuroxime [DG:DG00558]
        D00262 Cefuroxime (USAN/INN)
        D00914 Cefuroxime axetil (JP19/USP/INN)
        D00915 Cefuroxime sodium (JAN/USP)
        D03431 Cefuroxime pivoxetil (USAN)
      S01AA28 Vancomycin [DG:DG00086]
        D00212 Vancomycin (USP)
        D00926 Vancomycin hydrochloride (JP19/USP)
      S01AA29 Dibekacin [DG:DG00611]
        D07811 Dibekacin (INN)
        D01753 Dibekacin sulfate (JP19)
      S01AA30 Combinations of different antibiotics
      S01AA31 Cefmenoxime [DG:DG00574]
        D07641 Cefmenoxime (INN)
        D01739 Cefmenoxime hydrochloride (JP19/USP)
      S01AA32 Bacitracin [DG:DG00400]
        D00128 Bacitracin (JP19/USP/INN)
        D03047 Bacitracin methylenedisalicylate (USP)
        D03048 Bacitracin zinc (USP)
    S01AB Sulfonamides
      S01AB01 Sulfamethizole
        D00870 Sulfamethizole (JP19/USP/INN)
      S01AB02 Sulfafurazole [DG:DG00598]
        D00450 Sulfisoxazole (JP19/USP)
        D05956 Sulfisoxazole acetyl (USP)
        D05957 Sulfisoxazole diolamine (USAN)
      S01AB03 Sulfadicramide
        D07412 Sulfadicramide (INN)
      S01AB04 Sulfacetamide [DG:DG01124]
        D05947 Sulfacetamide (USP/INN)
        D00871 Sulfacetamide sodium (USP)
      S01AB05 Sulfafenazol
        D01954 Sulfaphenazole (JAN/INN)
    S01AD Antivirals
      S01AD01 Idoxuridine
        D00342 Idoxuridine (JP19/USP/INN)
      S01AD02 Trifluridine
        D00391 Trifluridine (JAN/USP/INN)
      S01AD03 Aciclovir [DG:DG00406]
        D00222 Acyclovir (USP)
        D02764 Acyclovir sodium (USAN)
      S01AD05 Interferon
        D02744 Interferon alfacon-1 (USAN/INN)
      S01AD06 Vidarabine [DG:DG00645]
        D06298 Vidarabine (JAN)
        D00406 Vidarabine (USAN)
        D06299 Vidarabine phosphate (USAN)
        D06300 Vidarabine sodium phosphate (USAN)
      S01AD07 Famciclovir
        D00317 Famciclovir (JAN/USP/INN)
      S01AD08 Fomivirsen [DG:DG01125]
        D07989 Fomivirsen (INN)
        D02736 Fomivirsen sodium (USAN)
      S01AD09 Ganciclovir [DG:DG00646]
        D00333 Ganciclovir (JAN/USP/INN)
        D04301 Ganciclovir sodium (USAN)
    S01AE Fluoroquinolones
      S01AE01 Ofloxacin [DG:DG00616]
        D00453 Ofloxacin (JP19/USP/INN)
        D08291 Ofloxacin hydrochloride
      S01AE02 Norfloxacin [DG:DG00620]
        D00210 Norfloxacin (JP19/USP/INN)
        D08287 Norfloxacin nicotinate
      S01AE03 Ciprofloxacin [DG:DG00617]
        D00186 Ciprofloxacin (JP19/USP/INN)
        D02216 Ciprofloxacin hydrochloride (USP)
        D07702 Ciprofloxacin lactate
        D10822 Ciprofloxacin hydrate (JAN)
      S01AE04 Lomefloxacin [DG:DG00621]
        D02318 Lomefloxacin (USAN)
        D00873 Lomefloxacin hydrochloride (JAN/USAN)
        D02541 Lomefloxacin mesylate (USAN)
      S01AE05 Levofloxacin [DG:DG00624]
        D08120 Levofloxacin (INN)
        D00588 Levofloxacin (USP)
      S01AE06 Gatifloxacin [DG:DG00628]
        D08011 Gatifloxacin (INN)
        D00589 Gatifloxacin (USAN)
      S01AE07 Moxifloxacin [DG:DG00626]
        D08237 Moxifloxacin (INN)
        D00874 Moxifloxacin hydrochloride (JAN/USP)
      S01AE08 Besifloxacin
        D08872 Besifloxacin hydrochloride (USAN)
      S01AE09 Tosufloxacin [DG:DG01217]
        D02317 Tosufloxacin (USAN)
        D01996 Tosufloxacin tosylate hydrate (JP19)
    S01AX Other antiinfectives
      S01AX01 Mercury compounds
        D04934 Mercury, ammoniated (USP)
      S01AX02 Silver compounds [DG:DG00429]
        D01730 Silver nitrate (JP19/USP)
        D05840 Silver nitrate, toughened (USP)
      S01AX03 Zinc compounds
      S01AX04 Nitrofural
        D00862 Nitrofurazone (USP)
      S01AX05 Bibrocathol
        D07414 Bibrocathol (INN)
      S01AX06 Resorcinol [DG:DG00438]
        D00133 Resorcinol (USP)
        D02393 Resorcinol monoacetate (USP)
      S01AX07 Sodium borate
        D03243 Sodium borate (JP19/NF)
      S01AX08 Hexamidine
        D07206 Hexamidine (INN/BAN)
      S01AX09 Chlorhexidine [DG:DG00001]
        D07668 Chlorhexidine (INN)
        D00858 Chlorhexidine gluconate (JP19/USP)
        D01345 Chlorhexidine hydrochloride (JP19/USP)
        D03463 Chlorhexidine phosphanilate (USAN)
        D07669 Chlorhexidine acetate (USP)
      S01AX10 Sodium propionate [DG:DG01126]
        D08440 Sodium propionate
        D05872 Sodium propionate (NF)
      S01AX14 Dibrompropamidine [DG:DG00423]
        D07204 Dibrompropamidine (INN)
        D07813 Dibrompropamidine isetionate
      S01AX15 Propamidine [DG:DG00424]
        D07205 Propamidine (INN)
        D08436 Propamidine isetionate
      S01AX16 Picloxydine
        D07415 Picloxydine (INN)
      S01AX18 Povidone-iodine
        D00863 Povidone-iodine (JP19/USP)
      S01AX24 Polihexanide [DG:DG03374]
        D13228 Polihexanide (USAN/INN)
        D08399 Polihexanide hydrochloride (USAN)
      S01AX25 Lotilaner
        D11212 Lotilaner (USAN/INN)
      S01AX26 Cethexonium
        D07737 Cethexonium bromide
  S01B ANTIINFLAMMATORY AGENTS
    S01BA Corticosteroids, plain
      S01BA01 Dexamethasone [DG:DG00011]
        D00292 Dexamethasone (JP19/USP/INN)
        D00975 Dexamethasone sodium phosphate (JAN/USP)
        D01510 Dexamethasone metasulfobenzoate sodium (JAN)
        D01615 Dexamethasone palmitate (JAN)
        D01632 Dexamethasone dipropionate (USAN)
